Slc7a11: innate immunity interactions
Curated in InnateDB. Organism: Mus musculus.

Slc7a11 interacts with Cebpd (physical association; Slc7a11 dna). chromatin immunoprecipitation array, macrophage, bone marrow, PMID 19270711